Wdr72 mouse PMID:35181734
GO-CAM causal activity model. Organism: Mus musculus.

Activities:
1. activity of Wdr72 [mutant phenotype: PMID 35181734]
   occurs in: ameloblast [PMID 35181734]
   is causally upstream of or within vesicle-mediated transport [mutant phenotype: PMID 35181734]
2. activity of Wdr72 [mutant phenotype: PMID 35181734]
   occurs in: ameloblast [PMID 35181734]
   is causally upstream of or within endocytosed protein transport to vacuole [mutant phenotype: PMID 35181734]
3. activity of Wdr72 [mutant phenotype: PMID 35181734]
   occurs in: enamel [PMID 35181734]
   is causally upstream of or within pH reduction [mutant phenotype: PMID 35181734]
4. activity of Wdr72 [mutant phenotype: PMID 35181734]
   occurs in: extracellular region [PMID 35181734]
   is causally upstream of or within pH reduction [mutant phenotype: PMID 35181734]
5. activity of Wdr72 [mutant phenotype: PMID 35181734]
   occurs in: ameloblast [PMID 35181734]
   is causally upstream of or within ruffle organization [mutant phenotype: PMID 35181734]
6. activity of Wdr72 [mutant phenotype: PMID 35181734]
   occurs in: ameloblast [PMID 35181734]
   is causally upstream of or within protein processing [mutant phenotype: PMID 35181734]
7. activity of Wdr72 [mutant phenotype: PMID 35181734]
   occurs in: ameloblast [PMID 35181734]
   is causally upstream of or within protein import [mutant phenotype: PMID 35181734]
8. activity of Wdr72 [direct assay: PMID 35181734]
   occurs in: intracellular anatomical structure [PMID 35181734]
9. activity of Wdr72 [mutant phenotype: PMID 35181734]
   is causally upstream of or within microtubule polymerization [mutant phenotype: PMID 35181734]
10. activity of Wdr72 [mutant phenotype: PMID 35181734]
   is causally upstream of or within phosphatidylinositol 3-kinase/protein kinase B signal transduction [mutant phenotype: PMID 35181734]
11. activity of Wdr72 [mutant phenotype: PMID 35181734]
   is causally upstream of or within protein-containing complex localization [mutant phenotype: PMID 35181734]
Other statements:
- Wdr72 (located in focal adhesion) [mutant phenotype: PMID 35181734]

Gene products: Wdr72